MNXR198766: dihydrokalafungin-dihydroquinone,FMNH2:oxygen oxidoreductase (hydroxylating)

Reaction: FMNH2 + 2 H(+) + Dihydrokalafungin dihydroquinone form + O2 = DHK-OH + FMN + H2O
Mass and charge balanced.
Compounds:
- FMNH2 (MNXM1107623; chebi:57618), C17H21N4O9P, charge -2, SMILES CC1=C(C)C=C2C(=C1)NC1=C(NC(=O)NC1=O)N2C[C@H](O)[C@H](O)[C@H](O)COP(=O)([O-])[O-]
- H(+) (MNXM1; mnx:PROTON), H, charge 1, SMILES [H+]
- Dihydrokalafungin dihydroquinone form (MNXM722966; chebi:81706), C16H16O6, charge 0, SMILES C[C@H]1O[C@H](CC(=O)O)CC2=C(O)C3=CC=CC(O)=C3C(O)=C21
- O2 (MNXM735438; chebi:15379), O2, charge 0, SMILES O=O
- DHK-OH (MNXM11347; chebi:81704), C16H16O7, charge 0, SMILES C[C@H]1O[C@H](CC(=O)O)CC2=C(O)C3=C(O)C=CC(O)=C3C(O)=C21
- FMN (MNXM1364147; chebi:17621), C17H21N4O9P, charge 0, SMILES CC1=C(C)C=C2C(=C1)N=C1C(=O)NC(=O)N=C1N2C[C@H](O)[C@H](O)[C@H](O)COP(=O)(O)O
- H2O (WATER; mnx:WATER), H2O, charge 0, SMILES [H]O[H]
EC numbers: 1.14.14.-

The same reaction in each source database:
- KEGG R09313 (dihydrokalafungin-dihydroquinone,FMNH2:oxygen oxidoreductase (hydroxylating)): Dihydrokalafungin dihydroquinone form + Reduced FMN + Oxygen <=> DHKred-OH + FMN + H2O
- ModelSEED rxn16162 (dihydrokalafungin-dihydroquinone,FMNH2:oxygen oxidoreductase (hydroxylating); R09313): O2 + FMNH2 + Dihydrokalafungin dihydroquinone form = H2O + FMN + DHK-OH
